tetramethylpyrazine degradation

Organisms with evidence: Rhodococcus sp. TMP1
Source: MetaCyc
The source copy stores no step order; order and directions below are inferred from shared metabolites.

Identifier: PWY-7403
Pathway class: Nitroaromatic Compound Degradation
Expected taxonomic range: Bacteria

Steps:
1. 2,3,5,6-tetramethylpyrazine + oxygen + NAD(P)H + H+ => (Z)-N,N'-(but-2-ene-2,3-diyl)diacetamide + NAD(P)+ (EC 1.14.12.-; RXN-15015)
   enzyme: tetramethylpyrazine dioxygenase [Rhodococcus sp. TMP1], encoded by tpdD (M1X5E4) + tpdA (M1WXK6) + tpdB (M1X7K0)
2. (Z)-N,N'-(but-2-ene-2,3-diyl)diacetamide + H2O => N-(3-oxobutan-2-yl)acetamide + acetamide (EC 3.5.1.-; RXN-15016)
   enzyme: (Z)-N,N'-(but-2-ene-2,3-diyl)diacetamide hydrolase [Rhodococcus sp. TMP1], encoded by tpdC (M1X895)
3. N-(3-oxobutan-2-yl)acetamide + NADPH + H+ => N-(3-hydroxybutan-2-yl)acetamide + NADP+ (EC 1.1.1.-; RXN-15017)
   enzyme: N-(3-oxobutan-2-yl)acetamide dehydrogenase [Rhodococcus sp. TMP1], encoded by tpdE (M1WXK8)
4. N-(3-hydroxybutan-2-yl)acetamide + H2O => 3-amino-2-butanol + acetate (EC 3.5.1.-; RXN-15018)
   no enzyme is linked to this step in the database
5. 3-amino-2-butanol + H2O + oxygen => 4 CO2 + ammonium (RXN-15019)
   no enzyme is linked to this step in the database

Genes (5): tpdD, tpdA, tpdB, tpdC, tpdE
